Gene Expression Analysis Reveals Key Genes and Signalings Associated with the Prognosis of Prostate Cancer
Gene Expression Analysis Reveals Key Genes and Signalings Associated with the Prognosis of Prostate Cancer. Hao Shen, et al. Comput Math Methods Med. 2021;2021:9946015. PMC8419495, F4

The potential roles of these key genes in PCa. (a) The upregulated PPI was associated with the regulation of p53 signaling, Oocyte meiosis, and cell cycle. (b) The downregulated PPI was associated with the regulation of the Calcium signaling pathway and Neuroactive ligand-receptor interaction.

Possible Homo sapiens genes, matched automatically to the figure's text: RRM2, TACR2, NPFFR2, EDNRB, CNR1, CCNB1, CCNA2, EDNRA, DRD2, TTK, SSTR2, PTGER3, CDC25C, TBXA2R, AURKA, GNA11, P2RX2, CDC45, ADCY3, ADCY5, PLCB1, GNAI2, GNA14
